Organism: Homo sapiens

Steps in order:

(1) Binding of the influenza virion to the host cell
Inputs: Cleaved HA Influenza A Viral Particle [extracellular region] + SA [plasma membrane]
Outputs: Sialic Acid Bound Influenza A Viral Particle [plasma membrane]
Influenza viruses bind via their surface HA (hemagglutinin) to sialic acid in alpha 2,3 or alpha 2,6 linkage with galactose on the host cell surface. Sialic acid in 2,6 linkages is characteristic of human cells while 2,3 linkages are characteristic of avian cells. The specificity of influenza HA for sialic acid in alpha 2,6 or alpha 2,3 linkages is a feature restricting the transfer of influenza viruses between avian species and humans. This species barrier can be overcome, however. Notably, passaged viruses adapt to their host through mutation in the receptor binding site of the viral HA gene.
Where:
  Cleaved HA Influenza A Viral Particle = complex of 3000 M1, Influenza A Viral Envelope, 165 NEP/NS2, Ribonucleoprotein (RNP) Complex
  Influenza A Viral Envelope = complex of Host Derived Lipid Bilayer Membrane Rich In Sphingolipids And Cholesterol, 500 Cleaved Trimeric palmitylated HA, 60 palmitylated M2 Tetramer, 100 Gycosylated NA Tetramer
  Cleaved Trimeric palmitylated HA = complex of 3 HA1, 3 HA2
  palmitylated M2 Tetramer = complex of 4 palmitylated M2
  Gycosylated NA Tetramer = complex of 4 Glycosylated NA
  Ribonucleoprotein (RNP) Complex = complex of Genomic RNA Segment 1 (Unknown), Genomic RNA Segment 7 (Unknown), Genomic RNA Segment 2 (Unknown), Genomic RNA Segment 3 (Unknown), Genomic RNA Segment 5 (Unknown), Genomic RNA Segment 6 (Unknown), Genomic RNA Segment 8 (NS), 1000 NP, 45 PB1, 45 PA, 45 PB2, Genomic RNA Segment 4 (Unknown)
  SA = sialic acid
  Sialic Acid Bound Influenza A Viral Particle = complex of Cleaved HA Influenza A Viral Particle, SA
PMID: 7975212, 10366560, 12954214, 0
Followed by: Entry of Influenza Virion into Host Cell via Endocytosis
Leads on, in another pathway, to: Clathrin-Mediated Pit Formation And Endocytosis Of The Influenza Virion

Participating genes (sub-pathways included) (163): AAAS, CALR, CANX, CLTA, CLTC, CPSF4, DNAJC3, EIF2AK2, FAU, GBP1, GRSF1, GTF2F1, GTF2F2, HSP90AA1, HSPA1A, IPO5, ISG15, J01866, KPNA1, KPNA2, KPNA3, KPNA4, KPNA5, KPNA7, KPNB1, M11167, MLKL, NDC1, NUP107, NUP133, NUP153, NUP155, NUP160, NUP188, NUP205, NUP210, NUP214, NUP35, NUP37, NUP42, NUP43, NUP50, NUP54, NUP58, NUP62, NUP85, NUP88, NUP93, NUP98, PABPN1, PARP1, POLR2A, POLR2B, POLR2C, POLR2D, POLR2E, POLR2F, POLR2G, POLR2H, POLR2I, POLR2J, POLR2K, POLR2L, POM121, POM121C, RAE1, RAN, RANBP2, RPL10, RPL10A, RPL10L, RPL11, RPL12, RPL13, RPL13A, RPL14, RPL15, RPL17, RPL18, RPL18A, RPL19, RPL21, RPL22, RPL22L1, RPL23, RPL23A, RPL24, RPL26, RPL26L1, RPL27, RPL27A, RPL28, RPL29, RPL3, RPL30, RPL31, RPL32, RPL34, RPL35, RPL35A, RPL36, RPL36A, RPL36AL, RPL37, RPL37A, RPL38, RPL39, RPL39L, RPL3L, RPL4, RPL41, RPL5, RPL6, RPL7, RPL7A, RPL8, RPL9, RPLP0, RPLP1, RPLP2, RPS10, RPS11, RPS12, RPS13, RPS14, RPS15, RPS15A, RPS16, RPS17, RPS18, RPS19, RPS2, RPS20, RPS21, RPS23, RPS24, RPS25, RPS26, RPS27, RPS27A, RPS27L, RPS28, RPS29, RPS3, RPS3A, RPS4X, RPS4Y1, RPS4Y2, RPS5, RPS6, RPS7, RPS8, RPS9, RPSA, SEC13, SEH1L, SLC25A6, TGFB1, TPR, UBA52, V00589, X03205, XPO1
Influenza A virus (A/Puerto Rico/8/1934(H1N1)) genes: HA, M, NA, NP, NS, PA, PB1, PB2
Influenza A virus genes: NS, Unknown

Name of the pathway: Influenza Infection
Reactome R-HSA-168255; GO: viral life cycle (GO:0019058)

Part of: Viral Infection Pathways
Contains the pathways:
- Entry of Influenza Virion into Host Cell via Endocytosis (followed by: Fusion and Uncoating of the Influenza Virion)
- Fusion and Uncoating of the Influenza Virion (followed by: Transport of Ribonucleoproteins into the Host Nucleus)
- Transport of Ribonucleoproteins into the Host Nucleus
- Influenza Viral RNA Transcription and Replication (followed by: Export of Viral Ribonucleoproteins from Nucleus)
- Export of Viral Ribonucleoproteins from Nucleus (followed by: Virus Assembly and Release)
- Virus Assembly and Release
- Influenza Virus Induced Apoptosis
- NS1 Mediated Effects on Host Pathways

For centuries influenza epidemics have plagued man; with influenza probably being the disease described by Hippocrates in 412 BC. Today it remains a major cause of morbidity and mortality worldwide with large segments of the human population affected every year. Many animal species can be infected by influenza viruses, often with catastrophic consequences. An influenza pandemic is a continuing global level threat. The 1918 influenza pandemic is a modern example of how devastating such an event could be with an estimated 50 million deaths worldwide.
Influenza viruses belong to the family of Orthomyxoviridae; viruses with segmented RNA genomes that are negative sense and single-stranded (Baltimore 1971). Influenza virus strains are named according to their type (A, B, or C), the species from which the virus was isolated (omitted if human), location of isolate, the number of the isolate, the year of isolation, and in the case of influenza A viruses, the hemagglutinin (H) and neuraminidase (N) subtype. For example, the virus of H5N1 subtype isolated from chickens in Hong Kong in 1997 is: influenza A/chicken/Hong Kong/220/97(H5N1) virus. Currently 16 different hemagglutinin (H1 to H16) subtypes and 9 different neuraminidase (N1 to N9) subtypes are known for influenza A viruses. Most human disease is due to influenza viruses of the A type. The events of influenza infection have been annotated in Reactome primarily use protein and genome references to the Influenza A virus A/Puerto Rico/8/1934 H1N1 strain.
The influenza virus particle initially associates with a human host cell by binding to sialic acid receptors on the host cell surface. Sialic acids are found on many vertebrate cells and numerous viruses make use of this ubiquitous receptor. The bound virus is endocytosed by one of four distinct mechanisms. Once endocytosed the low endosomal pH sets in motion a number of steps that lead to viral membrane fusion mediated by the viral hemagglutinin (HA) protein, and the eventual release of the uncoated viral ribonucleoprotein complex into the cytosol of the host cell. The ribonucleoprotein complex is transported through the nuclear pore into the nucleus. Once in the nucleus, the incoming negative-sense viral RNA (vRNA) is transcribed into messenger RNA (mRNA) by a primer-dependent mechanism. Replication occurs via a two step process. A full-length complementary RNA (cRNA), a positive-sense copy of the vRNA, is first made and this in turn is used as a template to produce more vRNA. The viral proteins are expressed and processed and eventually assemble with vRNAs at what will become the budding sites on the host cell membrane. The viral protein and ribonucleoprotein complexes are assembled into complete viral particles and bud from the host cell, enveloped in the host cell's membrane.
Infection of a human host cell with influenza virus triggers an array of defensive host processes. This coevolution has driven the development of host processes that interfere with viral replication, notably the production of type I interferon. At the some time the virus counters these responses with the viral NS1 protein playing a central role in the viral response to the host cells defense.
PMID: 0